Extracellular vesicles affect host responses during vector-borne pathogen infection
Message in a vesicle – trans-kingdom intercommunication at the vector–host interface. Adela S. Oliva Chávez, et al. J Cell Sci. 2019 Mar 15;132(6):jcs224212. PMC6451414, F3

Extracellular vesicles affect host responses during vector-borne pathogen infection. (A) Cerebral malaria in humans is linked to damage of the blood–brain barrier. These symptoms may be associated with extracellular vesicle (EV) secretion by P. falciparum-infected red blood cells (iRBCs). These vesicles contain the P. falciparum erythrocyte membrane protein 1 (PfEMP1), host miR-451a and DNA. PfEMP1 and miR-451a increase the permeability of the cell barrier through the downregulation of host gene expression. In addition, P. falciparum DNA in these vesicles activate immune responses in circulating monocytes through the stimulator of interferon genes (STING) pathway. (B) Leishmania spp., the causative agent of Leishmaniasis, secrete EVs during host infection. As shown in mice, these vesicles are taken up by monocytes and T cells, where they suppress the secretion of pro-inflammatory cytokines and steer T cell differentiation towards Th2 responses. (C) The Chagas disease parasite Trypanosoma cruzi secretes EVs that exert an immunosuppressive activity in the human host by blocking complement formation, suppressing macrophage antigen presentation (MHC-II), inhibiting T cell stimulation through CD86, dampening the secretion of TNF and the expression of iNOS, and increasing invasion of cardiac tissue through the elevated levels of IL-4 and IL-10, leading to tissue damage in the heart.
